Asciminib (USAN/INN)
KEGG drug D11403

Properties
  Formula: C20H18ClF2N5O3
  Exact mass: 449.1066
  Mol weight: 449.84

Efficacy
  Antineoplastic, Tyrosine kinase inhibitor

Targets
  BCR-ABL [HSA_VAR:25v1]

Pathways of the targets
  Pathways in cancer (hsa05200)

Metabolism
  Enzyme: CYP3A4, UGT2B7, UGT2B17

Class
  Antineoplastic
  DG01918  Tyrosine kinase inhibitor
  DG03161  BCR-ABL inhibitor
  Metabolizing enzyme substrate
  DG01633  CYP3A/CYP3A4 substrate
  DG02913  CYP3A4 substrate
  DG02924  UGT substrate
  DG03190  UGT2B7 substrate
  DG03181  UGT2B17 substrate

Classification
  Anatomical Therapeutic Chemical (ATC) classification > L ANTINEOPLASTIC AND IMMUNOMODULATING AGENTS > L01 ANTINEOPLASTIC AGENTS > L01E PROTEIN KINASE INHIBITORS > L01EA BCR-ABL tyrosine kinase inhibitors > L01EA06 Asciminib
  Drug groups > Antineoplastic > DG01918  Tyrosine kinase inhibitor > DG03161  BCR-ABL inhibitor > DG03004  Asciminib
  Drug groups > Metabolizing enzyme substrate > DG01633  CYP3A/CYP3A4 substrate > DG02913  CYP3A4 substrate > DG03004  Asciminib
  Drug groups > Metabolizing enzyme substrate > DG02924  UGT substrate > DG03190  UGT2B7 substrate > DG03004  Asciminib
  Drug groups > Metabolizing enzyme substrate > DG02924  UGT substrate > DG03181  UGT2B17 substrate > DG03004  Asciminib
  Target-based classification of drugs > Protein kinases > Non-receptor tyrosine kinases > ABL family > BCR-ABL [HSA_VAR:25v1]
  Drug metabolizing enzymes and transporters [br08309.html] > Drug metabolizing enzymes

Comment
  ATC code: L01EA06
  Chemical structure group: DG03004
  Product (DG03004): D11404<JP/US>

Cross-references
  CAS: 1492952-76-7
  PubChem: 384585381
  PDB-CCD: AY7[PDBj]
